Decrease, Ecdysis motor program activity leads to Decrease, Abdominal muscle contraction
Key event relationship 3639, AOP-Wiki
Upstream event: Decrease, Ecdysis motor program activity
Downstream event: Decrease, Abdominal muscle contraction

Part of:
- Ecdysone receptor agonism leading to mortality via suppression of Ftz-f1 (AOP 4)
- Ecdysone receptor hyperactivation leading to mortality via mis-timed activation of nuclear receptor cascade (AOP 342)
- Ecdysone receptor antagonism leading to mortality via mis-timed ecdysone receptor-responsive nuclear receptor cascade (AOP 343)